Target: CNTRL
Organism: Homo sapiens
Identifier: Q7Z7A1
Protein name: Centriolin

Regulation collected from pathway and interaction resources:
1. HOOK2 (Protein Hook homolog 2) activates CNTRL [SIGNOR; PMID 17140400]
2. FOXP3 (Forkhead box protein P3) regulates transcription of CNTRL [HTRIdb; PMID 20554955]
3. Binding partners, no direction known: MAP3K4 [SPIKE; PMID 20936779]; MAPK6 [SPIKE; PMID 20936779]

Intercellular roles and location: intracellular